Complex: Cytochrome c oxidase (liver), mitochondrial
Organism: Rattus norvegicus
Source: CORUM 5.0

Subunits:
- Cox4i1
- Cox5a
- Cox5b
- Cox6a1
- Cox6b1
- Cox6c1
- Cox7a2
- Cox7b
- Cox7c
- Cox8a
- Mt-co1
- Mt-co2
- Mt-co3